Gnaq: innate immunity interactions
Curated in InnateDB. Organism: Mus musculus.

- Stat4 interacts with Gnaq (transcriptional regulation; Gnaq dna). chromatin immunoprecipitation array, CD4-positive helper T cell, PMID 19710469